(S)-2,3,4,5-Tetrahydropyridine-2-carboxylate
KEGG compound C00450
Also called: Delta1-Piperideine-6-L-carboxylate

Properties
Formula: C6H9NO2
Exact mass: 127.0633
Mol weight: 127.14

Reactions
L-Pipecolate + Oxygen <=> (S)-2,3,4,5-Tetrahydropyridine-2-carboxylate + Hydrogen peroxide (R02204, EC 1.5.3.7)
L-Pipecolate + FAD <=> FADH2 + (S)-2,3,4,5-Tetrahydropyridine-2-carboxylate (R02205, EC 1.5.99.3)
L-Pipecolate + Acceptor <=> (S)-2,3,4,5-Tetrahydropyridine-2-carboxylate + Reduced acceptor (R02206, EC 1.5.99.3)
(S)-2,3,4,5-Tetrahydropyridine-2-carboxylate + H2O <=> L-2-Aminoadipate 6-semialdehyde (R02317, EC 1.2.1.31, 1.4.1.18)
(S)-2,3,4,5-Tetrahydropyridine-2-carboxylate <=> L-Pipecolate (R08414)
L-Lysine + NAD+ <=> (S)-2,3,4,5-Tetrahydropyridine-2-carboxylate + NADH + H+ + Ammonia (R10054, EC 1.4.1.18)
(S)-2,3,4,5-Tetrahydropyridine-2-carboxylate + NAD+ + 2 H2O <=> L-2-Aminoadipate + NADH + H+ (R11231, EC 1.2.1.31)
(S)-2,3,4,5-Tetrahydropyridine-2-carboxylate + NADP+ + 2 H2O <=> L-2-Aminoadipate + NADPH + H+ (R11232, EC 1.2.1.31)

Pathways
Lysine degradation (map00310)
Tropane, piperidine and pyridine alkaloid biosynthesis (map00960)
Biosynthesis of plant secondary metabolites (map01060)
Biosynthesis of alkaloids derived from ornithine, lysine and nicotinic acid (map01064)
Metabolic pathways (map01100)
Biosynthesis of secondary metabolites (map01110)
Microbial metabolism in diverse environments (map01120)

Modules
Lysine degradation, bacteria, L-lysine => D-lysine => succinate (M00960)

Cross-references
PubChem: 3738
ChEBI: 49014 58769
J-GLOBAL: J762.515D
